MNXR182753: TrnRxn_cpd30726

Reaction: calcium chloride dihydrate [side 1] = calcium chloride dihydrate [side 2]
Mass and charge balanced. Transport between compartments.

The same reaction in each source database:
- ModelSEED rxn39146 (TrnRxn_cpd30726): Calcium chloride dihydrate [inside] = Calcium chloride dihydrate [outside]
